CDKN2A: innate immunity interactions
Curated in InnateDB. Organism: Homo sapiens.

CDKN2A physically associates with CRELD2 (physical association). coimmunoprecipitation, epithelial cell, embryonic kidney cell line, PMID 21988832
CDKN2A physically associates with DEAF1 (physical association). coimmunoprecipitation, epithelial cell, embryonic kidney cell line, PMID 21988832
CDKN2A physically associates with HNRNPU (physical association). coimmunoprecipitation, epithelial cell, embryonic kidney cell line, PMID 21988832
CDKN2A physically associates with TDRD7 (physical association). coimmunoprecipitation, epithelial cell, embryonic kidney cell line, PMID 21988832